Pathway: glycolysis
Organism: Coprinopsis cinerea (strain Okayama-7 / 130 / ATCC MYA-4618 / FGSC 9003) (Inky cap fungus) (Hormographiella aspergillata)

Class: Carbohydrate degradation

Sub-pathway: D-glyceraldehyde 3-phosphate from glycerone phosphate
Step 1 of 1: Triosephosphate isomerase, gene TPI, UniProt Q12574, EC 5.3.1.1
  D-glyceraldehyde 3-phosphate = dihydroxyacetone phosphate [RHEA:18585]
